Target: ITGB7+VCAM1
Organism: Homo sapiens
Identifier: complex of P19320_P26010

Regulation collected from pathway and interaction resources:
- VCAM1 (Vascular cell adhesion protein 1) acts on ITGB7+VCAM1 [HPMR; PMID 11751331]

Intercellular roles and location: adhesion, cell adhesion, intracellular, plasma membrane, plasma membrane transmembrane, receptor, transmembrane